# CTP:D-tagatose 6-phosphate 1-phosphotransferase
KEGG reaction R03237

Equation:
CTP + D-Tagatose 6-phosphate <=> CDP + D-Tagatose 1,6-bisphosphate

Compounds:
- CTP (C00063, C9H16N3O14P3)
- CDP (C00112, C9H15N3O11P2)
- D-Tagatose 6-phosphate (C01097, C6H13O9P)
- D-Tagatose 1,6-bisphosphate (C03785, C6H14O12P2)

Substrate-product pairs:
- CTP / CDP (RC00002)
- D-Tagatose 6-phosphate / D-Tagatose 1,6-bisphosphate (RC00017)

Pathways:
- Galactose metabolism (map00052)
- Metabolic pathways (map01100)

Enzymes:
- 6-phosphofructokinase (EC 2.7.1.11)

Orthologs:
- 6-phosphofructokinase 1 (pfkA, PFK, K00850): human PFKL, PFKM, PFKP; budding yeast PFK1, PFK2; Arabidopsis PFK5, PFK3, PFK1, PFK6, PFK2, PFK7, PFK4; E. coli pfkA
- 6-phosphofructokinase 2 (pfkB, K16370): E. coli pfkB
